naphthalan
Mus musculus, Comparative Toxicogenomics Database, MeSH C043836

Effects on cell and tissue processes:
- naphthalan results in increased positive regulation of phagocytosis, in Macrophages (PMID 16404917)
